PLEC (plectin)
Homo sapiens, PhosphoSitePlus regulatory sites

Protein type: Cytoskeletal; Motility/polarity/chemotaxis
UniProt: Q15149

Modified sites with a known effect (1):
- S4642 phosphorylation: RAGSRRGsFDATGSG | function: molecular association, regulation; intracellular localization | process: cytoskeletal reorganization | protein binding: K18 (disrupted); Vimentin (disrupted); K14 (disrupted); desmin (disrupted); NFH (disrupted); K8 (disrupted); NFL (disrupted); K5 (disrupted) | note: disrupts binding to intermediate filaments | PMID 23843618
